Organism: Mus musculus
Source: UbiBrowser, known E3 ligase substrates

Substrates (3):
- Ifih1 (interferon induced with helicase C domain 1): PMID 30193849
- Pparg (peroxisome proliferator activated receptor gamma): PMID 30323259
- Rigi (RNA sensor RIG-I): PMID 22199232

E3 family: RING
E3 ubiquitin ligase: Trim25 (tripartite motif-containing 25)
